UDP-4-deoxy-4-formamido-beta-L-arabinose biosynthesis in Pseudomonas paraeruginosa (strain DSM 24068 / PA7) (Pseudomonas aeruginosa (strain PA7))

Class: Nucleotide-sugar biosynthesis

Sub-pathway: UDP-4-deoxy-4-formamido-beta-L-arabinose from UDP-alpha-D-glucuronate
Step 1 of 3: Bifunctional polymyxin resistance protein ArnA, gene arnA (PSPA7_1591), UniProt A6V1P0, EC 2.1.2.13, 1.1.1.305
  UDP-alpha-D-glucuronate + NAD(+) = UDP-beta-L-threo-pentopyranos-4-ulose + CO2 + NADH [RHEA:24702]
  UDP-4-amino-4-deoxy-beta-L-arabinose + (6R)-10-formyltetrahydrofolate = UDP-4-deoxy-4-formamido-beta-L-arabinose + (6S)-5,6,7,8-tetrahydrofolate + H(+) [RHEA:24706]
  Evidence for the pathway: by sequence model
Step 2 of 3: UDP-4-amino-4-deoxy-L-arabinose--oxoglutarate aminotransferase, gene arnB (PSPA7_1593), UniProt A6V1P2, EC 2.6.1.87
  UDP-4-amino-4-deoxy-beta-L-arabinose + 2-oxoglutarate = UDP-beta-L-threo-pentopyranos-4-ulose + L-glutamate [RHEA:24710]
  Cofactors: pyridoxal 5'-phosphate
  Evidence for the pathway: by sequence model
Step 3 of 3: Bifunctional polymyxin resistance protein ArnA, gene arnA (PSPA7_1591), UniProt A6V1P0, EC 2.1.2.13, 1.1.1.305
  UDP-alpha-D-glucuronate + NAD(+) = UDP-beta-L-threo-pentopyranos-4-ulose + CO2 + NADH [RHEA:24702]
  UDP-4-amino-4-deoxy-beta-L-arabinose + (6R)-10-formyltetrahydrofolate = UDP-4-deoxy-4-formamido-beta-L-arabinose + (6S)-5,6,7,8-tetrahydrofolate + H(+) [RHEA:24706]
  Function: Bifunctional enzyme that catalyzes the oxidative decarboxylation of UDP-glucuronic acid (UDP-GlcUA) to UDP-4-keto-arabinose (UDP-Ara4O) and the addition of a formyl group to UDP-4-amino-4-deoxy-L-arabinose (UDP-L-Ara4N) to form UDP-L-4-formamido-arabinose (UDP-L-Ara4FN). The modified arabinose is attached to lipid A and is required for resistance to polymyxin and cationic antimicrobial peptides.
  Evidence for the pathway: by sequence model
